RHEA:81635: 4-methyl-2-oxopentanoate + L-alanine = L-leucine + pyruvate

Participants:
- 4-methyl-2-oxopentanoate: CHEBI:17865; formula C6H9O3, charge -1; SMILES CC(C)CC(=O)C(=O)[O-]
- L-alanine [L-alanine zwitterion]: CHEBI:57972; formula C3H7NO2, charge 0; SMILES C[C@H]([NH3+])C(=O)[O-]
- L-leucine [L-leucine zwitterion]: CHEBI:57427; formula C6H13NO2, charge 0; SMILES CC(C)C[C@H]([NH3+])C(=O)[O-]
- pyruvate: CHEBI:15361; formula C3H3O3, charge -1; SMILES CC(=O)C(=O)[O-]
Reaction SMILES (left to right): CC(C)CC(=O)C(=O)[O-].C[C@H]([NH3+])C(=O)[O-]>>CC(C)C[C@H]([NH3+])C(=O)[O-].CC(=O)C(=O)[O-]
Status: approved, chemically balanced.
Gene Ontology function: GO:0047635 L-alanine:oxo-acid transaminase activity
Specific form of: a 2-oxocarboxylate + L-alanine = an L-alpha-amino acid + pyruvate (RHEA:19953)

Literature: PMID:38593075
